Reaction: CO2 + 2 H(+) + 2-oxoadipate = 2-oxaloglutaric acid
Mass and charge balanced.

The same reaction in each source database:
- BiGG: 2 Oxoadipate C6H6O5 + CO2 CO2 = H+ + Oxaloglutarate C7H5O7
- KEGG: Oxaloglutarate <=> 2-Oxoadipate + CO2
- ModelSEED: H+ + Oxaloglutarate = CO2 + 2-Oxoadipate
- VMH: h + Oxaloglutarate (iMM904) => Carbon dioxide + 2-oxoadipate(2-)

Names: Non enzymatic reaction; (1R,2S)-1-hydroxybutane-1,2,4-tricarboxylate:NAD+ oxidoreductase (decarboxylating); Non-enzymatic reaction; R01936; non-enzymatic reaction; U50; isocitrate--homoisocitrate dehydrogenase; homoisocitrate dehydrogenase
EC numbers: 1.1.1.286 (isocitrate--homoisocitrate dehydrogenase); 1.1.1.87 (homoisocitrate dehydrogenase)
Source identifiers: BiGG OXAGm, KEGG R01936, ModelSEED rxn01420, ModelSEED rxn30207, VMH OXAG
MetaNetX MNXR102234
